# LHX2 (LIM homeobox 2)

Organism: Homo sapiens
Source: CollecTRI2
Regulator class: DNA-binding transcription factor
Content: signed links from curated resources and from text mining of abstracts (ExTRI2); counts in brackets are statements of an increase or a decrease

Activated targets (51):
- SNAI1 (snail family transcriptional repressor 1): ExTRI2; PMID 37518356
- OR52I2 (olfactory receptor family 52 subfamily I member 2): Pavlidis2021; PMID 17350283
- NEUROG2 (neurogenin 2): ExTRI2; PMID 29025924
- MSX2 (msh homeobox 2): ExTRI2, Pavlidis2021 (6 up, 0 down); PMID 25460335
- ALDH1L1 (aldehyde dehydrogenase 1 family member L1): ExTRI2; PMID 30980466
- GAS1 (growth arrest specific 1): ExTRI2; PMID 36459481
- OR8A1 (olfactory receptor family 8 subfamily A member 1): Pavlidis2021 (2 up, 0 down); PMID 15173589, 17350283
- NANOG (Nanog homeobox): ExTRI2; PMID 19246485
- POU5F1 (POU class 5 homeobox 1): ExTRI2; PMID 19246485
- MITF (melanocyte inducing transcription factor): ExTRI2 (2 up, 0 down); PMID 25927996, 19906857
- SHH (sonic hedgehog signaling molecule): ExTRI2 (2 up, 0 down); PMID 29914077, 36459481
- CFP (complement factor properdin): ExTRI2; PMID 25723276
- TSHB (thyroid stimulating hormone subunit beta): ExTRI2, TRRUST, Pavlidis2021 (5 up, 0 down); PMID 22535646, 17446187
- MSX1 (msh homeobox 1): ExTRI2, Pavlidis2021 (6 up, 0 down); PMID 25460335
- IAPP (islet amyloid polypeptide): ExTRI2; PMID 21116608
- VSX2 (visual system homeobox 2): ExTRI2; PMID 19906857
- CDON (cell adhesion associated, oncogene regulated): ExTRI2; PMID 36459481
- CGA (glycoprotein hormones, alpha polypeptide): ExTRI2, TFactS, GOA, SIGNOR, Pavlidis2021 (3 up, 0 down); PMID 7513049, 18565323, 17005264
- OR10J5 (olfactory receptor family 10 subfamily J member 5): Pavlidis2021; PMID 17350283
- PAX6 (paired box 6): ExTRI2, GEREDB, Pavlidis2021 (3 up, 0 down); PMID 19146846, 24262147, 23804753, 29485116, 29025924
- SLC5A7 (solute carrier family 5 member 7): ExTRI2; PMID 18554297
- TCF4 (transcription factor 4): ExTRI2; PMID 22028024
- ROBO2 (roundabout guidance receptor 2): ExTRI2; PMID 22457488, 23136391
- EFNA5 (ephrin A5): ExTRI2; PMID 24262147
- VIM (vimentin): ExTRI2; PMID 37518356
- SNAI2 (snail family transcriptional repressor 2): ExTRI2; PMID 37518356
- CYP19A1 (cytochrome P450 family 19 subfamily A member 1): ExTRI2; PMID 22734700
- OR6A2 (olfactory receptor family 6 subfamily A member 2): Pavlidis2021; PMID 17350283
- FGF1 (fibroblast growth factor 1): ExTRI2 (2 up, 0 down); PMID 35864158
- PRL (prolactin): ExTRI2, TRRUST (3 up, 0 down); PMID 22535646
- RGR (retinal G protein coupled receptor): ExTRI2; PMID 24634209
- SIX3 (SIX homeobox 3): ExTRI2; PMID 19146846
- ROBO3 (roundabout guidance receptor 3): ExTRI2; PMID 20599893, 18701067
- POU1F1 (POU class 1 homeobox 1): ExTRI2, TRRUST (3 up, 0 down); PMID 22535646
- ADRM1 (ADRM1 26S proteasome ubiquitin receptor): ExTRI2 (3 up, 0 down); PMID 37518356
- FGFR3 (fibroblast growth factor receptor 3): ExTRI2; PMID 30980466
- CUX2 (cut like homeobox 2): ExTRI2; PMID 31708105
- PDGFRB (platelet derived growth factor receptor beta): ExTRI2; PMID 24423492
- TTF1 (transcription termination factor 1): ExTRI2; PMID 23358112
- BMP4 (bone morphogenetic protein 4): ExTRI2; PMID 25460335
- PDGFB (platelet derived growth factor subunit B): ExTRI2 (2 up, 0 down); PMID 24423492
- RAX (retina and anterior neural fold homeobox): ExTRI2; PMID 25505333, 26911688
- MYF5 (myogenic factor 5): Pavlidis2021; PMID 25460335
- CCN2 (cellular communication network factor 2): ExTRI2; PMID 24253040
- SOX9 (SRY-box transcription factor 9): ExTRI2; PMID 22028024
- IL1B (interleukin 1 beta): ExTRI2; PMID 37518356
- PRDM1 (PR/SET domain 1): ExTRI2; PMID 19246485
- TNF (tumor necrosis factor): ExTRI2; PMID 37518356
- APLN (apelin): ExTRI2; PMID 26339946
- BTBD3 (BTB domain containing 3): ExTRI2, Pavlidis2021 (3 up, 0 down); PMID 28122236
- SERPINE2 (serpin family E member 2): ExTRI2; PMID 36011368

Repressed targets (30):
- CDH5 (cadherin 5): ExTRI2; PMID 37518356
- HES1 (hes family bHLH transcription factor 1): ExTRI2 (1 up, 1 down); PMID 23454273, 26911688, 29278703
- HHEX (hematopoietically expressed homeobox): ExTRI2; PMID 29278703
- RARRES2 (retinoic acid receptor responder 2): ExTRI2; PMID 25505333
- SOX2 (SRY-box transcription factor 2): ExTRI2 (0 up, 2 down); PMID 19906857, 24781987
- DCTN6 (dynactin subunit 6): ExTRI2; PMID 27605455
- SIX6 (SIX homeobox 6): ExTRI2, GEREDB (2 up, 1 down); PMID 19146846
- FEZF2 (FEZ family zinc finger 2): ExTRI2 (0 up, 2 down); PMID 28053041
- BMP1 (bone morphogenetic protein 1): ExTRI2; PMID 23804753
- ICAM1 (intercellular adhesion molecule 1): ExTRI2 (2 up, 1 down); PMID 8936990
- LGR5 (leucine rich repeat containing G protein-coupled receptor 5): ExTRI2 (0 up, 2 down); PMID 22028024, 33933312
- PAX2 (paired box 2): ExTRI2; PMID 19906857
- LMO2 (LIM domain only 2): ExTRI2 (0 up, 2 down); PMID 29278703, 23922318
- DES (desmin): ExTRI2; PMID 33348845
- CDKN1B (cyclin dependent kinase inhibitor 1B): ExTRI2; PMID 27605455
- ERG (ETS transcription factor ERG): ExTRI2; PMID 29278703
- NFATC1 (nuclear factor of activated T cells 1): ExTRI2 (0 up, 2 down); PMID 24902903
- ACTA2 (actin alpha 2, smooth muscle): ExTRI2; PMID 33348845
- FGF19 (fibroblast growth factor 19): ExTRI2; PMID 19906857
- ATP8A1 (ATPase phospholipid transporting 8A1): ExTRI2 (1 up, 1 down); PMID 17350283
- PECAM1 (platelet and endothelial cell adhesion molecule 1): ExTRI2; PMID 37518356
- SOX11 (SRY-box transcription factor 11): ExTRI2; PMID 28053041
- GRM1 (glutamate metabotropic receptor 1): ExTRI2; PMID 27178193
- TWIST1 (twist family bHLH transcription factor 1): ExTRI2; PMID 37518356
- MYC (MYC proto-oncogene, bHLH transcription factor): ExTRI2; PMID 29278703
- ARHGEF2 (Rho/Rac guanine nucleotide exchange factor 2): ExTRI2; PMID 3402451
- GFAP (glial fibrillary acidic protein): ExTRI2, NTNU Curated (0 up, 2 down); PMID 21690374
- BCL11B (BCL11 transcription factor B): ExTRI2; PMID 28053041
- MMP13 (matrix metallopeptidase 13): ExTRI2; PMID 12510807
- EMX1 (empty spiracles homeobox 1): ExTRI2; PMID 24781987

Targets with no sign in the literature, given a positive sign by the database's default rules (30):
- ACP5 (acid phosphatase 5, tartrate resistant): ExTRI2; PMID 27010375
- ALPL (alkaline phosphatase, biomineralization associated): ExTRI2; PMID 8342788
- ANKRD2 (ankyrin repeat domain 2): ExTRI2; PMID 22016770
- APLNR (apelin receptor): ExTRI2; PMID 35305406
- ARMS2 (age-related maculopathy susceptibility 2): ExTRI2; PMID 34301870
- CDKN2A (cyclin dependent kinase inhibitor 2A): HTRI; PMID 19340300
- CHGA (chromogranin A): ExTRI2; PMID 18565323, 26853788, 22134063
- DLL1 (delta like canonical Notch ligand 1): ExTRI2; PMID 26911688
- DLL3 (delta like canonical Notch ligand 3): ExTRI2; PMID 26911688
- DMRTA2 (DMRT like family A2): ExTRI2; PMID 29025924
- FSHB (follicle stimulating hormone subunit beta): ExTRI2, TFactS; PMID 22134063
- GH1 (growth hormone 1): ExTRI2; PMID 17289844
- HES5 (hes family bHLH transcription factor 5): ExTRI2; PMID 26911688
- HLA-DQB2 (major histocompatibility complex, class II, DQ beta 2): ExTRI2; PMID 2512582
- HTRA2 (HtrA serine peptidase 2): ExTRI2; PMID 26784188
- LMO3 (LIM domain only 3): ExTRI2; PMID 23136391
- MTOR (mechanistic target of rapamycin kinase): ExTRI2; PMID 31724536
- NCAM2 (neural cell adhesion molecule 2): ExTRI2; PMID 15456728
- NDP (norrin cystine knot growth factor NDP): ExTRI2; PMID 21055480
- NOTCH1 (notch receptor 1): ExTRI2; PMID 26911688
- NQO1 (NAD(P)H quinone dehydrogenase 1): ExTRI2; PMID 15456728
- PLAAT4 (phospholipase A and acyltransferase 4): GEREDB; PMID 20599893
- ROBO1 (roundabout guidance receptor 1): ExTRI2; PMID 22457488, 26877820
- RPE65 (retinoid isomerohydrolase RPE65): NTNU Curated; PMID 24634209
- RXRA (retinoid X receptor alpha): ExTRI2; PMID 11980850
- SEMA7A (semaphorin 7A (JohnMiltonHagen blood group)): ExTRI2; PMID 35512682
- SOX8 (SRY-box transcription factor 8): ExTRI2; PMID 26911688
- SPP1 (secreted phosphoprotein 1): ExTRI2; PMID 9202251
- TRPM1 (transient receptor potential cation channel subfamily M member 1): ExTRI2; PMID 36649236
- USP18 (ubiquitin specific peptidase 18): ExTRI2; PMID 34001679
